OptFlux repository model iWV1314: Transport, plasma membrane (Other compounds)
Organism: an organism that the file does not name
14 reactions and 9 genes.

reaction | equation | compartment | EC | gene rule | PMID
Na+/H+ exchanger | sodium [extracellular] <-> hydrogen_H2 [extracellular] + sodium [cytosol] | several | - | AO090102000102 | -
Potassium ion transporter | hydrogen_H2 [extracellular] + potassium [extracellular] <-> potassium [cytosol] | several | - | AO090011000734 | -
Potassium ion transporter | hydrogen_H2 [extracellular] + potassium [extracellular] <-> potassium [cytosol] | several | - | AO090102000343 | -
Ammonium transporter | NH3_H3N [extracellular] -> NH3_H3N [cytosol] | several | - | AO090001000707 | -
Ammonium transporter | NH3_H3N [extracellular] -> NH3_H3N [cytosol] | several | - | AO090026000749 | -
Nitrate permease | nitrate_NO3 [extracellular] -> nitrate_NO3 [cytosol] | several | - | AO090012000623 | -
H2O plasma membrane transport | H2O_H2O [extracellular] <-> H2O_H2O [cytosol] | several | - | - | -
CO2 plasma membrane transport | CO2_CO2 [extracellular] <-> CO2_CO2 [cytosol] | several | - | - | -
Ammonium transporter | NH3_H3N [extracellular] -> NH3_H3N [cytosol] | several | - | AO090038000314 | -
Sulfate transporter | sulfate_H2O4S [extracellular] -> sulfate_H2O4S [cytosol] | several | - | AO090009000456 | -
Sulfate transporter | sulfate_H2O4S [extracellular] -> sulfate_H2O4S [cytosol] | several | - | AO090003000798 | -
H2SO3 plasma membrane transport | sulfite_H2O3S [extracellular] -> sulfite_H2O3S [cytosol] | several | - | - | -
H3PO4 plasma membrane transport | phosphate_H3O4P [extracellular] -> phosphate_H3O4P [cytosol] | several | - | - | -
O2 plasma membrane transport | oxygen [extracellular] -> oxygen [cytosol] | several | - | - | -